MNXR169751: reaction in the MetaNetX namespace

Reaction: 8-methylmenaquinol-6 (MNXM163227) + fumarate (MNXM737340) = 8-methylmenaquinone-6 (MNXM163228) + succinate (MNXM25)
Mass and charge balanced.
Compounds:
- 8-methylmenaquinol-6 (MNXM163227; chebi:134357), C42H60O2, charge 0, SMILES CC(C)=CCC/C(C)=C/CC/C(C)=C/CC/C(C)=C/CC/C(C)=C/CC/C(C)=C/CC1=C(C)C(O)=C2C(C)=CC=CC2=C1O
- fumarate (MNXM737340; chebi:29806), C4H2O4, charge -2, SMILES O=C([O-])/C=C/C(=O)[O-]
- 8-methylmenaquinone-6 (MNXM163228; chebi:134356), C42H58O2, charge 0, SMILES CC(C)=CCC/C(C)=C/CC/C(C)=C/CC/C(C)=C/CC/C(C)=C/CC/C(C)=C/CC1=C(C)C(=O)C2=C(C)C=CC=C2C1=O
- succinate (MNXM25; chebi:30031), C4H4O4, charge -2, SMILES O=C([O-])CCC(=O)[O-]

The same reaction in each source database:
- Rhea 51848: 8-methylmenaquinone-6 + succinate = 8-methylmenaquinol-6 + fumarate
